MNXR148969: 19-hydroxytestosterone,reduced-flavoprotein:oxygen 19-oxidoreductase

Reaction: 19-hydroxytestosterone (MNXM1104220) + Reduced flavoprotein (MNXM728241) + O2 (MNXM735438) = 19-oxotestosterone (MNXM3143) + Oxidized flavoprotein (MNXM729105) + 2 H2O (WATER)
Not balanced or not checked.
Compounds:
- 19-hydroxytestosterone (MNXM1104220; chebi:798), C19H28O3, charge 0, SMILES C[C@]12CC[C@H]3[C@@H](CCC4=CC(=O)CC[C@@]43CO)[C@@H]1CC[C@@H]2O
- Reduced flavoprotein (MNXM728241; seedM:cpd12238)
- O2 (MNXM735438; chebi:15379), O2, charge 0, SMILES O=O
- 19-oxotestosterone (MNXM3143; chebi:75308), C19H26O3, charge 0, SMILES C[C@]12CC[C@H]3[C@@H](CCC4=CC(=O)CC[C@@]43C=O)[C@@H]1CC[C@@H]2O
- Oxidized flavoprotein (MNXM729105; seedM:cpd12264)
- H2O (WATER; mnx:WATER), H2O, charge 0, SMILES [H]O[H]
EC numbers: 1.14.14.1 (unspecific monooxygenase)

The same reaction in each source database:
- ModelSEED rxn12001 (19-hydroxytestosterone,reduced-flavoprotein:oxygen 19-oxidoreductase; Aromatase; R04761): O2 + 19-Hydroxytestosterone + Reduced flavoprotein = 2 H2O + Oxidized flavoprotein + 19-Oxotestosterone
